Integrating Genetic Alterations and the Hippo Pathway in Head and Neck Squamous Cell Carcinoma for Future Precision Medicine
Integrating Genetic Alterations and the Hippo Pathway in Head and Neck Squamous Cell Carcinoma for Future Precision Medicine. Toshinori Ando, et al. J Pers Med. 2022 Oct;12(10):1544. PMC9604790, F3

Schematic of the Hippo pathway and YAP/TAZ regulatory components in HNSCC. When the Hippo pathway is active, activated LATS1/2 phosphorylates YAP/TAZ at multiple serine residues, leading to its cytoplasmic retention or degradation. When Hippo is inactive, dephosphorylated YAP/TAZ translocates to the nucleus, binds to TEAD, and enhances transcription of growth-related genes. Genetic alterations including FAT1, EGFR, VAV2, TIMP-1, HPV (E7), ARID1A, BRD4, LSD1, AP-1, CDK7, and YAP1 are involved in aberrant YAP/TAZ activation. Abbreviations are: Rac family small GTPase 1 (RAC1), Ca2+/calmodulin-dependent protein kinase II (CAMK2), and scribble homolog (SCRIB).

Automatic matches of the figure's words to Homo sapiens gene names (unchecked): FAT1, MST1, LATS2, LATS1, NF2, SAV1, EGFR, CD63, RAC1, SCRIB, RHOA, PTPN14, CD44, CDK7, BRD4
Automatic matches of the figure's words to Mus musculus gene names (unchecked): Fat1, Mst1, Lats2, Lats1, Nf2, Sav1, Egfr, Cd63, Rac1, Scrib, Rhoa, Ptpn14, Cd44, Cdk7, Brd4
